MED21 (mediator complex subunit 21)
Homo sapiens, CollecTRI2

Regulator class: transcription cofactor
Content: signed links from curated resources and from text mining of abstracts (ExTRI2); counts in brackets are statements of an increase or a decrease

Activated targets (1):
- F2R (coagulation factor II thrombin receptor): ExTRI2; PMID 15249124

Repressed targets (2):
- CCND1 (cyclin D1): ExTRI2; PMID 20520624
- LGALS4 (galectin 4): ExTRI2; PMID 17919657

Targets with no sign in the literature, given a positive sign by the database's default rules (2):
- BRCA1 (BRCA1 DNA repair associated): ExTRI2; PMID 9159119
- LGALS1 (galectin 1): ExTRI2; PMID 17919657
